# SdhR regulon

Organism: Burkholderia sp. 383
Source: RegPrecise 3
Regulator type: Transcription factor
Size: 12 genes in 5 operons
Method: comparative genomics reconstruction; positions are relative to the first gene's start codon

Regulated operons:
Operon sdhR-sdhC-sdhD-sdhA-sdhB-COG2938-gltA
  Site: TCATATGTCTTATATAAGACAGATGT at -69 (score 7.4)
  sdhR (Bcep18194_B2153): Transcriptional regulator of TCA cycle, GntR family
  sdhC (Bcep18194_B2152): Succinate dehydrogenase cytochrome b-556 subunit
  sdhD (Bcep18194_B2151): Succinate dehydrogenase hydrophobic membrane anchor protein
  sdhA (Bcep18194_B2150): Succinate dehydrogenase flavoprotein subunit (EC 1.3.99.1)
  sdhB (Bcep18194_B2149): Succinate dehydrogenase iron-sulfur protein (EC 1.3.99.1)
  COG2938 (Bcep18194_B2148): succinate dehydrogenase iron-sulfur subunit
  gltA (Bcep18194_B2147): Citrate synthase (si) (EC 2.3.3.1)
Operon acnB
  Site: CTCCAACTCTTATATAAGACATAAGA at -139 (score 5.5)
  acnB (Bcep18194_B1125): Aconitate hydratase 2 (EC 4.2.1.3)
Operon aceA
  Site: TCTTATGTCTTATATAAGACATCGCC at -135 (score 6.8)
  aceA (Bcep18194_B0610): Isocitrate lyase (EC 4.1.3.1)
Operon icd
  Site: TCCTCTGTCTTATATAAGACATAAGT at -186 (score 7.1)
  icd (Bcep18194_A5856): Isocitrate dehydrogenase [NADP] (EC 1.1.1.42)
Operon mdh-citE
  Site: ACATCTGTCTTATATAAGACATATGA at -245 (score 7.4)
  mdh (Bcep18194_B2154): Malate dehydrogenase (EC 1.1.1.37)
  citE (Bcep18194_B2155): Citrate lyase beta chain (EC 4.1.3.6)

Biological process: Tricarboxylic acid cycle
Regulator family: GntR/Others
Regulator locus tag: Bcep18194_B2153
Regulog: SdhR - Burkholderia
